PPIL4: pathway-derived functional interactions
Reactome functional interaction network. Organism: Homo sapiens.

PPIL4 acts on [catalysis, same complex, shared input] CACTIN, DDX41, DHX8, FAM32A, FAM50A, PRKRIP1, PRPF18, SDE2, SLU7, STEEP1.
PPIL4 acts on [catalysis, shared input] C9ORF78, LENG1, NKAP.
PPIL4 is acted on by [catalysis, same complex, shared input] ACIN1, ALYREF, AQR, BCAS2, BUD31, CCDC12, CDC40, CDC5L, CHERP, CRNKL1, CTNNBL1, CWC15, CWC22, DDX39B, DDX46, DDX5, DHX15, EFTUD2, EIF4A3, FUS, GTF2F1, GTF2F2, HNRNPA1, HNRNPA2B1, HNRNPA3, HNRNPC, HNRNPD, HNRNPF, HNRNPH1, HNRNPH2, HNRNPK, HNRNPL, HNRNPM, HNRNPR, HNRNPU, HSPA8, ISY1, MTREX, NCBP1, NCBP2, PCBP1, PCBP2, PHF5A, PLRG1, PNN, POLR2A, POLR2B, POLR2C, POLR2D, POLR2E, POLR2F, POLR2G, POLR2H, POLR2I, POLR2J, POLR2K, POLR2L, PPIE, PPIL1, PPIL2, PPIL3, PQBP1, PRCC, PRPF19, PRPF8, PTBP1, PUF60, RBM10, RBM17, RBM22, RBMX, RNPS1, SAP18, SMNDC1, SNRNP200, SNRNP40, SNRPA1, SNRPB, SNRPB2, SNRPD1, SNRPD2, SNRPD3, SNRPE, SNRPF, SNRPG, SNRPN, SNW1, SRRM1, SRRM2, SRRT, SRSF1, SRSF10, SRSF11, SRSF12, SRSF2, SRSF3, SRSF4, SRSF5, SRSF6, SRSF7, SRSF8, SRSF9, TRA2B, U2SURP, WBP11, XAB2, YBX1, ZNF830.
PPIL4 is acted on by [catalysis, shared input] BUD13, CWC27, DDX42, DHX16, GPKOW, MFAP1, RBMX2, RNF113A, SF3A1, SF3A2, SF3A3, SF3B1, SF3B2, SF3B3, SF3B4, SF3B5, SF3B6, SNIP1.
PPIL4 is functionally linked, without direction, to [same complex, shared input] CASC3, CWC25, DHX35, DHX38, GPATCH1, MAGOH, MAGOHB, NSRP1, PPIG, PPWD1, RBM8A, SYF2, UPF3B, WDR70, YJU2.